D-galactose transport system ATP-binding protein
KEGG ortholog K24712
EC: 7.5.2.11

Functional classification:
  KEGG Orthology (KO) > Brite Hierarchies > Protein families: signaling and cellular processes > Transporters
  Enzymes > 7. Translocases > 7.5  Catalysing the translocation of carbohydrates and their derivatives > 7.5.2  Linked to the hydrolysis of a nucleoside triphosphate > 7.5.2.11  ABC-type D-galactose transporter
  Transporters > ABC transporters, prokaryotic type > Saccharide, polyol, and lipid transporters > D-Galactose transporter

Cross-references:
  COG: COG1123
  GO: 0102014
  TC: 3.A.1

References:
  Tastensen JB et al. D-galactose catabolism in archaea: operation of the DeLey-Doudoroff pathway in Haloferax volcanii. FEMS Microbiol Lett 367:fnaa029 (2020) doi:10.1093/femsle/fnaa029
